MNXR166314: nucleotide diphosphatase

Reaction: diphosphate + a ribonucleoside 5'-phosphate = a ribonucleoside 5'-triphosphate + H2O
Not balanced or not checked.
Compounds:
- diphosphate (MNXM11; chebi:33019), HO7P2, charge -3, SMILES [H]OP(=O)([O-])OP(=O)([O-])[O-]
- a ribonucleoside 5'-phosphate (MNXM737908; chebi:58043), C5H8O7P*, charge -2, SMILES [*][C@@H]1O[C@H](COP(=O)([O-])[O-])[C@@H](O)[C@H]1O
- a ribonucleoside 5'-triphosphate (MNXM729013; chebi:61557), C5H8O13P3*, charge -4, SMILES [*][C@@H]1O[C@H](COP(=O)([O-])OP(=O)([O-])OP(=O)([O-])[O-])[C@@H](O)[C@H]1O
- H2O (WATER; mnx:WATER), H2O, charge 0, SMILES [H]O[H]
EC numbers: 3.6.1.9 (nucleotide diphosphatase)

The same reaction in each source database:
- Rhea 23996: a ribonucleoside 5'-triphosphate + H2O = a ribonucleoside 5'-phosphate + diphosphate + H(+)
